Candidate Homo sapiens genes, from OCR of the figure and alias matching: CLC, ATP8A2, DECR1, LGALS1, LAD1, COL17A1, LGALS7, GAL, GALP

Caption: Transcriptional insights support activity of the Sint-GEM-predicted oxidoreductive pathway during growth on lactose and galactose. Differential expression profiles and reporter metabolite analysis of genes and pathway intermediates of the Leloir pathway and the hypothesized oxidoreductive pathway in S. intermedia wild-type strain on galactose and lactose. Differential expression of genes is depicted by squares indicating directionality (red = upregulation; blue = downregulation) and the utilized carbon source (indicated by L = lactose and G = galactose). Similarly, reporter metabolites are represented by yellow circles indicating the carbon source in which the metabolite is being characterized
Paper: Model-driven exploration of lactose and galactose metabolism via an oxidoreductive pathway in Sungouiella intermedia for cell factory applications. Kameshwara V. R. Peri, et al. Microb Cell Fact. 2026;25(NA). PMC12930983, F4
Pathway figure: Transcriptional insights support activity of the Sint-GEM-predicted oxidoreductive pathway during growth on lactose and galactose
